Naloxone (INN)
KEGG drug D08249

[Properties]
Formula: C19H21NO4
Exact mass: 327.1471
Mol weight: 327.37

[Efficacy]
Narcotic antagonist, Respiratory stimulant, Opioid receptor antagonist

[Targets]
OPRM1
OPRK1
OPRD1

[Pathways of the targets]
Neuroactive ligand-receptor interaction (hsa04080)
Morphine addiction (hsa05032)

[Class]
Analgesic
DG01586  Opioid receptor antagonist

[Classification]
Anatomical Therapeutic Chemical (ATC) classification > A ALIMENTARY TRACT AND METABOLISM > A06 DRUGS FOR CONSTIPATION > A06A DRUGS FOR CONSTIPATION > A06AH Peripheral opioid receptor antagonists > A06AH04 Naloxone
Anatomical Therapeutic Chemical (ATC) classification > V VARIOUS > V03 ALL OTHER THERAPEUTIC PRODUCTS > V03A ALL OTHER THERAPEUTIC PRODUCTS > V03AB Antidotes > V03AB15 Naloxone
Drug groups > Analgesic > DG01586  Opioid receptor antagonist > DG01155  Naloxone
Target-based classification of drugs > G Protein-coupled receptors > Rhodopsin family > Opioid > OPRM1
Target-based classification of drugs > G Protein-coupled receptors > Rhodopsin family > Opioid > OPRK1
Target-based classification of drugs > G Protein-coupled receptors > Rhodopsin family > Opioid > OPRD1
New drug approvals in Europe [br08329.html] > European public assessment reports (EPAR) authorised medicine

[Comment]
Normorphine derivative
Same as: C07252
ATC code: A06AH04 V03AB15
Chemical structure group: DG01155
Product (DG01155): D01340<JP/US> D11620<US>
Product (mixture): D10250<US>

[Cross-references]
CAS: 465-65-6
PubChem: 96024937
PDB-CCD: A1APV[PDBj]
LigandBox: D08249
NIKKAJI: J5.894G
